NME2 (non-metastatic cells 2, protein (NM23B) expressed in)
Signalling relations curated in SPIKE. Organism: Homo sapiens.

- Interacts with: NME1 [PMID 17314099]; H2BC5 (Y2H) [PMID 17145710]; KIF5B (Y2H) [PMID 17145710, 17353931]; ATIC (Y2H) [PMID 17145710, 17353931]; UBE2K (Y2H) [PMID 17145710, 17353931]; LYZ (Y2H) [PMID 17145710, 17353931]; NME3 (IP) [PMID 16169070, 16713569]; RHOB (Y2H) [PMID 19637314]; RANBP6 (Y2H) [PMID 17145710]; PAFAH1B2 (Y2H) [PMID 17145710]; PCBP1 (Y2H) [PMID 17145710]; H2BC4 (IP) [PMID 17353931]; KPNA5 (IP) [PMID 16713569]; ST13 (Y2H) [PMID 17145710]; ACLY (Y2H) [PMID 17145710, 17353931]; SSB (Y2H) [PMID 17145710]; G3BP1 (IP) [PMID 17353931]; AK2 (Y2H) [PMID 17145710, 17353931]; SET (IP) [PMID 17353931]; RUVBL2 (Y2H) [PMID 17145710, 17353931]; PGRMC1 (Y2H) [PMID 17145710, 17353931]; STRAP (Y2H) [PMID 17145710, 17353931]; STIP1 (Y2H) [PMID 17145710, 17353931]; PDIA6 (Y2H) [PMID 17145710, 17353931]; LSM2 (Y2H) [PMID 17145710, 17353931]
- Interacts with: DIS3 (Y2H) [PMID 17145710, 17353931]; HTR1B (Y2H) [PMID 17145710, 17353931]; EPPK1 (Y2H) [PMID 17145710, 17353931]; KPNA6 (IP) [PMID 16713569]; ZMYND10 (IP) [PMID 17353931]; YWHAZ [PMID 15161933]; RPS16 (Y2H) [PMID 17145710]; RPS19 (Y2H) [PMID 17145710]; RPN2 (Y2H) [PMID 17145710, 17353931]; RORA (IP) [PMID 16713569]; CBR1 (Y2H) [PMID 17145710, 17353931]; ISYNA1 (IP) [PMID 17353931]; RPL38 (Y2H) [PMID 17145710, 17353931]; RAD23A (Y2H) [PMID 17145710]; RBBP7 (Y2H) [PMID 17145710]; PSMD12 (Y2H) [PMID 17145710]; PSMA3 (IP) [PMID 17353931]; PSMA2 (Y2H) [PMID 17145710, 17353931]; PSMB4 (Y2H) [PMID 17145710, 17353931]; PSMA7 (Y2H) [PMID 17145710, 17353931]; PPP2R1A (Y2H) [PMID 17145710]; PPP1R8 (Y2H) [PMID 17145710, 17353931]; PPP1R7 (Y2H) [PMID 17145710, 17353931]; DYNC1H1 (Y2H) [PMID 17145710, 17353931]; CACYBP (Y2H) [PMID 17145710, 17353931]
- Interacts with: POLR2H (Y2H) [PMID 17145710, 17353931]; RTN4 (Y2H) [PMID 17145710, 17353931]; EIF3M (Y2H) [PMID 17145710, 17353931]; NAA10 (IP) [PMID 17353931]; MAGOH (Y2H) [PMID 17145710, 17353931]; HHIP (IP) [PMID 17353931]